ANKRD13A: innate immunity interactions
Curated in InnateDB. Organism: Homo sapiens.

- ANKRD13A interacts with ELAVL1 (physical association; ANKRD13A rna). anti bait coimmunoprecipitation, epithelial cell, cervical cancer cell line, PMID 19322201
- Complex of 19 interactors (physical association). anti tag coimmunoprecipitation, epithelial cell, embryonic kidney cell line, PMID 21903422